bmo-let-7-3p
Bombyx mori, miRTarBase

Content: experimentally tested microRNA to target interactions; genes are those of the organism named

Repressed targets with strong evidence (2):
- Eck (ecdysteroid 22-kinase): Luciferase reporter assay, RNA-seq, qRT-PCR; PMID 32019402
- Pc (chromodomain protein polycomb): Luciferase reporter assay, RNA-seq; PMID 32019402
